RHEA:47048: shikimate + a quinone = 3-dehydroshikimate + a quinol

Left side:
- shikimate: CHEBI:36208; formula C7H9O5, charge -1; SMILES O=C([O-])C1=C[C@@H](O)[C@@H](O)[C@H](O)C1
- a quinone [1,4-benzoquinones]: CHEBI:132124; formula C6O2R4, charge 0; SMILES [1*]C1=C([2*])C(=O)C([3*])=C([4*])C1=O
Right side:
- 3-dehydroshikimate: CHEBI:16630; formula C7H7O5, charge -1; SMILES O=C([O-])C1=CC(=O)[C@@H](O)[C@H](O)C1
- a quinol [hydroquinones]: CHEBI:24646; formula C6H2O2R4, charge 0; SMILES [1*]c1c([2*])c(O)c([3*])c([4*])c1O
Reaction SMILES (left to right): O=C([O-])C1=C[C@@H](O)[C@@H](O)[C@H](O)C1.[1*]C1=C([2*])C(=O)C([3*])=C([4*])C1=O>>O=C([O-])C1=CC(=O)[C@@H](O)[C@H](O)C1.[1*]C1=C(O)C([4*])=C([3*])C(O)=C1[2*]
Status: approved, chemically balanced.
Cross-references: MetaCyc SHIKIMATE-PQQ-RXN

Enzymes curated in Swiss-Prot (1 proteins, 1 organisms):
- Acinetobacter baylyi (strain ATCC 33305 / BD413 / ADP1): quiA, Quinate/shikimate dehydrogenase (quinone) (Q59086)

Literature: PMID:8002591, PMID:15598527, PMID:14586099
